OptFlux repository model iCyc792: Metabolism of xenobiotics by cytochrome P450
Organism: an organism that the file does not name
19 reactions and 6 genes.
The model file names no subsystems; reactions are grouped by the subsystem or pathway that their identifiers have in BiGG, VMH, KEGG or MetaCyc, so a group may be only a fragment of its pathway.

1. Trichloroethanol:NAD+ oxidoreductase, EC 1.1.1.1
   NADH + H+ + Chloral hydrate -> H2O + NAD + Trichloroethanol  (cytosol)
   Genes: (PCC7424_3674) and (PCC7424_5216)

2. 2,2-Dichloroacetaldehyde:glutathione R-transferase, EC 2.5.1.18
   S-(2,2-Dichloro-1-hydroxy)ethyl glutathione -> GSH + 2,2-Dichloroacetaldehyde  (cytosol)
   Genes: (PCC7424_0654 or PCC7424_0953) and (PCC7424_0880) and (PCC7424_3947)

3. 2-Bromoacetaldehyde:glutathione R-transferase, EC 2.5.1.18
   GSH + 2-Bromoacetaldehyde <-> H+ + HBr + S-(Formylmethyl)glutathione  (cytosol)
   Genes: (PCC7424_0654 or PCC7424_0953) and (PCC7424_0880) and (PCC7424_3947)

4. 1,2-Dibromoethane:glutathione R-transferase, EC 2.5.1.18
   GSH + 1,2-Dibromoethane <-> H+ + 2 HBr + Glutathione episulfonium ion  (cytosol)
   Genes: (PCC7424_0654 or PCC7424_0953) and (PCC7424_0880) and (PCC7424_3947)

5. Trichloroethene:glutathione R-transferase, EC 2.5.1.18
   GSH + TCE <-> H+ + Cl- + DCVG  (cytosol)
   Genes: (PCC7424_0654 or PCC7424_0953) and (PCC7424_0880) and (PCC7424_3947)

6. Chloroacetyl chloride:glutathione R-transferase, EC 2.5.1.18
   GSH + Chloroacetyl chloride <-> H+ + Cl- + S-(2-Chloroacetyl)glutathione  (cytosol)
   Genes: (PCC7424_0654 or PCC7424_0953) and (PCC7424_0880) and (PCC7424_3947)

7. 1,1-Dichloroethylene epoxide:glutathione R-transferase, EC 2.5.1.18
   GSH + 2,2-Dichlorooxirane <-> H+ + Cl- + 2-(S-Glutathionyl)acetyl chloride  (cytosol)
   Genes: (PCC7424_0654 or PCC7424_0953) and (PCC7424_0880) and (PCC7424_3947)

8. 2-(S-Glutathionyl)acetyl chloride:glutathione R-transferase, EC 2.5.1.18
   GSH + 2-(S-Glutathionyl)acetyl chloride <-> H+ + Cl- + 2-(S-Glutathionyl)acetyl glutathione  (cytosol)
   Genes: (PCC7424_0654 or PCC7424_0953) and (PCC7424_0880) and (PCC7424_3947)

9. Benzo[a]pyrene-7,8-diol:glutathione R-transferase, EC 2.5.1.18
   GSH + Benzo[a]pyrene-7,8-diol <-> H2O + 7,8-Dihydro-7-hydroxy-8-S-glutathionyl-benzo[a]pyrene  (cytosol)
   Genes: (PCC7424_0654 or PCC7424_0953) and (PCC7424_0880) and (PCC7424_3947)

10. Benzo[a]pyrene-4,5-oxide:glutathione R-transferase, EC 2.5.1.18
   GSH + Benzo[a]pyrene-4,5-oxide <-> 4,5-Dihydro-4-hydroxy-5-S-glutathionyl-benzo[a]pyrene  (cytosol)
   Genes: (PCC7424_0654 or PCC7424_0953) and (PCC7424_0880) and (PCC7424_3947)

11. Bromobenzene-2,3-oxide:glutathione R-transferase, EC 2.5.1.18
   GSH + Bromobenzene-2,3-oxide <-> 2,3-Dihydro-2-S-glutathionyl-3-hydroxy bromobenzene  (cytosol)
   Genes: (PCC7424_0654 or PCC7424_0953) and (PCC7424_0880) and (PCC7424_3947)

12. Bromobenzene-3,4-oxide:glutathione R-transferase, EC 2.5.1.18
   GSH + Bromobenzene-3,4-oxide <-> 3,4-Dihydro-3-hydroxy-4-S-glutathionyl bromobenzene  (cytosol)
   Genes: (PCC7424_0654 or PCC7424_0953) and (PCC7424_0880) and (PCC7424_3947)

13. 1-Nitronaphthalene-5,6-oxide:glutathione R-transferase, EC 2.5.1.18
   GSH + 1-Nitronaphthalene-5,6-oxide <-> 1-Nitro-5-glutathionyl-6-hydroxy-5,6-dihydronaphthalene  (cytosol)
   Genes: (PCC7424_0654 or PCC7424_0953) and (PCC7424_0880) and (PCC7424_3947)

14. 1-Nitronaphthalene-5,6-oxide:glutathione R-transferase, EC 2.5.1.18
   GSH + 1-Nitronaphthalene-5,6-oxide <-> 1-Nitro-5-hydroxy-6-glutathionyl-5,6-dihydronaphthalene  (cytosol)
   Genes: (PCC7424_0654 or PCC7424_0953) and (PCC7424_0880) and (PCC7424_3947)

15. 1-Nitronaphthalene-7,8-oxide:glutathione R-transferase, EC 2.5.1.18
   GSH + 1-Nitronaphthalene-7,8-oxide <-> 1-Nitro-7-glutathionyl-8-hydroxy-7,8-dihydronaphthalene  (cytosol)
   Genes: (PCC7424_0654 or PCC7424_0953) and (PCC7424_0880) and (PCC7424_3947)

16. 1-Nitronaphthalene-7,8-oxide:glutathione R-transferase, EC 2.5.1.18
   GSH + 1-Nitronaphthalene-7,8-oxide <-> 1-Nitro-7-hydroxy-8-glutathionyl-7,8-dihydronaphthalene  (cytosol)
   Genes: (PCC7424_0654 or PCC7424_0953) and (PCC7424_0880) and (PCC7424_3947)

17. RX:glutathione R-transferase, EC 2.5.1.18
   GSH + (1S,2R)-Naphthalene epoxide <-> (1S)-Hydroxy-(2S)-glutathionyl-1,2-dihydronaphthalene  (cytosol)
   Genes: (PCC7424_0654 or PCC7424_0953) and (PCC7424_0880) and (PCC7424_3947)

18. RX:glutathione R-transferase, EC 2.5.1.18
   GSH + (1S,2R)-Naphthalene epoxide <-> (1R)-Glutathionyl-(2R)-hydroxy-1,2-dihydronaphthalene  (cytosol)
   Genes: (PCC7424_0654 or PCC7424_0953) and (PCC7424_0880) and (PCC7424_3947)

19. RX:glutathione R-transferase, EC 2.5.1.18
   GSH + (1R,2S)-Naphthalene epoxide <-> (1R)-Hydroxy-(2R)-glutathionyl-1,2-dihydronaphthalene  (cytosol)
   Genes: (PCC7424_0654 or PCC7424_0953) and (PCC7424_0880) and (PCC7424_3947)

Genes: PCC7424_3674, PCC7424_5216, PCC7424_0654, PCC7424_0953, PCC7424_0880, PCC7424_3947